Organism: Plasmodium falciparum 3D7
Source: Malaria Parasite Metabolic Pathways (MPMP)

Proteins in the map:
- amr2: PF3D7_0518100 (protein amr2)

This is the pathway Alternative splicing

Category: Genetic Information Processing > Transcription- Biogenesis of RNA
